3-oxohexanoyl-CoA (Homo sapiens): relations recorded in Recon X
The pairs below are inferred automatically from reactions and complexes. Any citations are for those, not for the pair itself.

3-oxohexanoyl-CoA is produced from (S)-3-hydroxyhexanoyl-CoA [PMID 1550553, 1651711, 7150615, 8188243, 8687463, 9553139 and 2 more].
3-oxohexanoyl-CoA is used to produce acetyl-CoA(4-) [PMID 1121274, 1550553, 1679347, 1735445, 1979337, 2048733 and 4 more]; butyryl-CoA(4-) [PMID 1121274, 1550553, 1679347, 1735445, 1979337, 2048733 and 4 more].
3-oxohexanoyl-CoA reacts with coenzyme A(4-) [PMID 1121274, 1550553, 1679347, 1735445, 1979337, 2048733 and 4 more].